A biosynthetic gene cluster
Organism: Fischerella sp. PCC 9431 (NCBI taxon 1173023)
Biosynthetic class: NRPS, Type I (thioesterases hapE (Type I); release by hydrolysis); PKS, Type I
Locus: NZ_KE650771.1, positions 6215740-6241521. Evidence linking the locus to the compound: Heterologous expression
Annotation: completeness complete, quality questionable.

More accurate coordinates for FIS9431_RS32925 seem to be complement(6221211..6225791)

Genes, in cluster order
- hapE (FIS9431_RS0128775, WP_035122279.1): type I polyketide synthase. predicted role: biosynthetic; domain order PKS_KS(Hybrid-KS) - PKS_AT - PKS_KR - PCP - Thioesterase; EC 6.4.-.-
- FIS9431_RS32925: amino acid adenylation domain-containing protein. predicted role: biosynthetic; domain order Condensation_LCL - AMP-binding - nMT - PCP
- FIS9431_RS0128785 (WP_081656241.1): non-ribosomal peptide synthetase. predicted role: biosynthetic; domain order Condensation_LCL - AMP-binding - CAL_domain - PKS_KR - PCP
- FIS9431_RS37445 (WP_035121546.1): SDR family NAD(P)-dependent oxidoreductase. predicted role: biosynthetic; domain order PKS_KS(Hybrid-KS) - PKS_AT - cMT - PKS_KR - PKS_PP
- FIS9431_RS0128795 (WP_026723805.1): AMP-binding protein. predicted role: biosynthetic; domain order CAL_domain - ACP

Assembly line
Module 1 on FIS9431_RS37445 (PKS modular): ketosynthase - acyltransferase - ketoreductase - methyltransferase - ACP
Module 2 on FIS9431_RS0128785 (NRPS type1): condensation (LCL) - adenylation selecting 2S-hydroxyisovaleric acid [Structure-based inference]
Module 3 on FIS9431_RS32925 (NRPS type1): condensation (LCL) - adenylation selecting phenylalanine [Structure-based inference [doi:10.1021/jo00103a011, doi:10.1186/s12864-015-1855-z]] - methyltransferase
Module 4 on hapE (PKS modular): ketosynthase - acyltransferase - ketoreductase - thioesterase - ACP

References: doi:10.1021/jo00103a011, PMID 26335778, PMID 29940102, doi:10.1186/s12864-015-1855-z, doi:10.1021/acssynbio.8b00151, doi:10.1002/anie.202015105

This cluster makes hapalosin A, hapalosin C, hapalosin D, hapalosin E and 2 more (MIBiG BGC0001467).

Compounds
- hapalosin A: also called hapalosin; C28H43NO6, 489.3090 Da; class Depsipeptide; SMILES CCCCCCC[C@H]1OC(=O)C[C@@H](O)[C@H](CC2=CC=CC=C2)N(C)C(=O)[C@@H](OC(=O)[C@H]1C)C(C)C; structure evidence: MS/MS [doi:10.1021/jo00103a011, doi:10.1021/acssynbio.8b00151, doi:10.1002/anie.202015105]; database ids pubchem:133055, cyanometdb:CyanoMetDB_1323, chemspider:117421, npatlas:NPA019174
- hapalosin C: C28H41NO6, 487.2934 Da; class Depsipeptide; SMILES CCCCCCC[C@H]1OC(=O)CC(=O)[C@H](CC2=CC=CC=C2)N(C)C(=O)[C@H](C(C)C)OC(=O)[C@H]1C; structure evidence: MS/MS [doi:10.1186/s12864-015-1855-z, doi:10.1002/anie.202015105]; database ids npatlas:NPA033250, cyanometdb:CyanoMetDB_2235
- hapalosin D: C27H41NO6, 475.2934 Da; class Depsipeptide; SMILES CCCCCCC[C@@H]1[C@H](C)C(OC(C(C)CC)C(N(C)[C@@H](CC2=CC=CC=C2)[C@H](O)CC(O1)=O)=O)=O; structure evidence: MS/MS [doi:10.1002/anie.202015105]; database ids npatlas:NPA033251, cyanometdb:CyanoMetDB_2236
- hapalosin E: C27H41NO6, 475.2934 Da; class Depsipeptide; SMILES CC[C@H](OC([C@H]([C@H]1CCCCCCC)C)=O)C(N([C@@H](CC2=CC=CC=C2)[C@@H](CC(O1)=O)O)C)=O; structure evidence: MS/MS [doi:10.1002/anie.202015105]; database ids npatlas:NPA033252, cyanometdb:CyanoMetDB_2237
- hapalosin F: C26H39NO6, 461.2777 Da; class Depsipeptide; SMILES CC([C@H](OC([C@H]([C@H]1CCCCC)C)=O)C(N([C@@H](CC2=CC=CC=C2)[C@@H](CC(O1)=O)O)C)=O)C; structure evidence: MS/MS [doi:10.1002/anie.202015105]; database ids npatlas:NPA033253, cyanometdb:CyanoMetDB_2238
- hapalosin G: C26H39NO6, 461.2777 Da; class Depsipeptide; SMILES C[C@H](OC([C@H]([C@H]1CCCCCCC)C)=O)C(N([C@@H](CC2=CC=CC=C2)[C@@H](CC(O1)=O)O)C)=O; structure evidence: MS/MS [doi:10.1002/anie.202015105]; database ids npatlas:NPA033254, cyanometdb:CyanoMetDB_2239